Compound: Octadecanoyl-[acyl-carrier protein]
KEGG compound C04088
Also called: Stearoyl-[acyl-carrier protein]

Properties:
* Formula: C18H35OSR

Reactions:
* Octadecanoyl-[acyl-carrier protein] + 2 Reduced ferredoxin + Oxygen + 2 H+ <=> Oleoyl-[acyl-carrier protein] + 2 Oxidized ferredoxin + 2 H2O (R03370, EC 1.14.19.2)
* (2E)-Octadecenoyl-[acp] + NADH + H+ <=> Octadecanoyl-[acyl-carrier protein] + NAD+ (R07765, EC 1.3.1.9, 1.3.1.-)
* Octadecanoyl-[acyl-carrier protein] + H2O <=> Acyl-carrier protein + Octadecanoic acid (R08163, EC 3.1.2.14)
* Octadecanoyl-[acyl-carrier protein] + H. pylori KDO2-lipid IVA <=> Stearoyl-KDO2-lipid IVA + Acyl-carrier protein (R12193, EC 2.3.1.-)

Pathways:
* Fatty acid biosynthesis (map00061)
* Lipopolysaccharide biosynthesis (map00540)
* Biosynthesis of unsaturated fatty acids (map01040)
* Metabolic pathways (map01100)
* Fatty acid metabolism (map01212)

Classification:
* Lipids > FA  Fatty acyls > FA07 Fatty esters > FA0706 Fatty acyl ACPs

Comment:
* Generic compound in reaction hierarchy

Cross-references:
* PubChem: 6780
